Regulated entity: NADP(+)
Type: small molecule
Organism: Homo sapiens
Identifier: CHEBI:18009

Curated causal relations that act on it:
BST1 (ADP-ribosyl cyclase/cyclic ADP-ribose hydrolase 2) down-regulates the quantity of NADP(+) (small molecule) by chemical modification.
  Evidence (PMID 18626062; Homo sapiens): The membrane proteins CD38 and CD157 belong to an evolutionarily conserved family of enzymes that play crucial roles in human physiology. Expressed in distinct patterns in most tissues, CD38 (and CD157) cleaves NAD(+) and NADP(+), generating cyclic ADP ribose (cADPR), NAADP, and ADPR.

CD38 (ADP-ribosyl cyclase/cyclic ADP-ribose hydrolase 1) down-regulates the quantity of NADP(+) (small molecule) by chemical modification.
  Evidence (PMID 18626062; Homo sapiens): The membrane proteins CD38 and CD157 belong to an evolutionarily conserved family of enzymes that play crucial roles in human physiology. Expressed in distinct patterns in most tissues, CD38 (and CD157) cleaves NAD(+) and NADP(+), generating cyclic ADP ribose (cADPR), NAADP, and ADPR.